ASB3 (ankyrin repeat and SOCS box containing 3)
Signalling relations curated in SPIKE. Organism: Homo sapiens.

- Interacts with: CUL5 (IP) [PMID 17353931]; S100A9 (IP) [PMID 17353931]; S100A8 (IP) [PMID 17353931]